MNXR175024: xenobiotic-transporting ATPase

Reaction: PD116740 [side 1] + H(+) [side 2] + ADP [side 2] + phosphate [side 2] = PD116740 [side 2] + ATP [side 2] + H2O [side 2]
Mass and charge balanced. Transport between compartments.
Compounds:
- PD116740 (MNXM12591; chebi:31956), C20H16O7, charge 0, SMILES COC1=CC=CC2=C1C(=O)C1=C(C2=O)C2=C(O)C=C(CO)C=C2[C@@H](O)[C@@H]1O
- H(+) (MNXM1; mnx:PROTON), H, charge 1, SMILES [H+]
- ADP (MNXM40333; chebi:456216), C10H12N5O10P2, charge -3, SMILES NC1=NC=NC2=C1N=CN2[C@@H]1O[C@H](COP(=O)([O-])OP(=O)([O-])[O-])[C@@H](O)[C@H]1O
- phosphate (MNXM9; chebi:43474), HO4P, charge -2, SMILES [H]OP(=O)([O-])[O-]
- ATP (MNXM3; chebi:30616), C10H12N5O13P3, charge -4, SMILES NC1=NC=NC2=C1N=CN2[C@@H]1O[C@H](COP(=O)([O-])OP(=O)([O-])OP(=O)([O-])[O-])[C@@H](O)[C@H]1O
- H2O (WATER; mnx:WATER), H2O, charge 0, SMILES [H]O[H]
EC numbers: 3.6.3.44 (Transferred entry: 7.6.2.2)

The same reaction in each source database:
- ModelSEED rxn18721 (xenobiotic-transporting ATPase; 3.6.3.44-RXN.ce.metaexp.CPD-12948_CPD-12948; ATP phosphohydrolase (steroid-exporting); ATP phosphohydrolase (xenobiotic-exporting); MDR protein; P-glycoprotein; PDR protein; multidrug-resistance protein; pleiotropic-drug-resistance protein; steroid-transporting ATPase): H2O [inside] + ATP [inside] + PD116740 [inside] = ADP [inside] + Phosphate [inside] + H+ [inside] + PD116740 [outside]
